3-oxo-cis-vacc-11-enoyl-[acyl-carrier protein] (cpd15376) in ModelSEED biochemistry

formula C29H51N2O9PRS, charge -1, mass 635.0

BiGG 3ocvac11eACP

Formed in:
- Malonyl-acyl-carrierprotein- + Hexadecenoyl-ACP <=> CO2 + ACP + 3-oxo-cis-vacc-11-enoyl-[acyl-carrier protein] (rxn08002, EC 2.3.1.41)
Consumed in:
- NADPH + H+ + 3-oxo-cis-vacc-11-enoyl-[acyl-carrier protein] <=> NADP + (R)-3-hydroxy-cis-vacc-11-enoyl-[acyl-carrier protein] (rxn07993, EC 1.1.1.100)